# T-box(Val) regulon

Organism: Bacillus licheniformis DSM 13
Source: RegPrecise 3
Regulator type: RNA regulatory element
Size: 1 genes in 1 operons
Method: comparative genomics reconstruction; positions are relative to the first gene's start codon

Regulated operons:
Operon valS
  Element: ATCACCCGCTTTGAA... at -295 (score 123.5)
  valS (BLi02938): Valyl-tRNA synthetase (EC 6.1.1.9)

Biological process: Amino acid metabolism
Effector: Val-tRNA
Regulator family: RF00230
Regulog: T-box(Val) - Bacillales
